Pathway figure: Schematic overview of suggested mechanisms for hydrogen production during sulfur deprivation in light, as it has been described for Chlamydomonas reinhardtii
Paper: Potential for green microalgae to produce hydrogen, pharmaceuticals and other high value products in a combined process. Kari Skjånes, et al. Crit Rev Biotechnol. 2013 Jun;33(2):172-215. PMC3665214, F3

Caption: Schematic overview of suggested mechanisms for hydrogen production during sulfur deprivation in light, as it has been described for Chlamydomonas reinhardtii. Deprivation from sulfur leads to a degradation of PSII components, which partly inhibits the oxidation of water, and less oxygen is thereby produced in the photosystem. The low level of oxygen that is still produced in PSII is continuously consumed by the respiration, and the culture becomes anaerobic. Sulfur deprivation also leads to degradation of the enzymes in the Calvin cycle, causing this CO2 fixation pathway and energy sink to come to a halt. When the Calvin cycle is no longer available for reducing CO2, the whole system of PSII and PSI is reduced, creating a potentially dangerous situation for the algae. To remove the reductive pressure, the algae dispose of the electrons by transferring electrons from ferredoxin to hydrogenase. This enzyme then uses the reductive energy to form hydrogen which can easily be released from the cell. Depending on culturing conditions and other factors, a certain amount of electrons released in the form of hydrogen may originate from degradation of starch. This reducing power enters the electron transport chain from the PQ pool.
